# 2 Ubiquinol <=> 2 Ubiquinone + 4 H+ + 4 e-
KEGG reaction R11885

[Equation]
2 Ubiquinol <=> 2 Ubiquinone + 4 H+ + 4 e-

[Compounds]
- H+ (C00080, H)
- Ubiquinol (C00390, C14H20O4(C5H8)n)
- Ubiquinone (C00399, C14H18O4(C5H8)n)
- e- (C05359)

[Substrate-product pairs]
- Ubiquinol / Ubiquinone (RC00061)

[Enzymes]
- quinol oxidase (electrogenic, proton-motive force generating) (EC 7.1.1.7)

[Comment]
- the first step of two-step reaction (see R11325, R11885+R11886)
